Automatic matches of the figure's words to Mus musculus gene names (unchecked): Steap1, 106821731, Keap1

Caption: Schematic representation of STEAP1‐NRF2 pathway. Under nonoxidative conditions, nuclear erythroid 2‐related factor (NRF2) is located in the cytoplasm, adjacent to kelch‐like ECH‐associated protein 1 (KEAP1). Oxidative stress causes the dissociation of NRF2 from KEAP1. NRF2 enters the nucleus and activates several cytoprotective genes for protection against oxidative stress. Our previous report suggested that six‐transmembrane epithelial antigen of the prostate 1 (STEAP1) plays an important role in upregulating this pathway. ARE, antioxidant response element
Paper: Reactive oxygen species in cancer: Current findings and future directions. Hajime Nakamura, et al. Cancer Sci. 2021 Oct;112(10):3945-3952. PMC8486193, F2
Pathway figure: Reactive oxygen species in cancer: Current findings and future directions
